Pathway figure: Iron-mediated signaling pathway
Paper: Iron, the Essential Micronutrient: A Comprehensive Review of Regulatory Pathways of Iron Metabolism. Adrienn Horváth, et al. Nutrients. 2026 Jan;18(1). PMC12787992, F3
Text mining of the figure suggests these Homo sapiens genes: HFE, TFR2, TMPRSS6, BMP4, BMP2, BMP6, SMAD1, SMAD5, HAMP

Caption: Iron-mediated signaling pathway. Hepatic cellular iron can increase the expression of BMP 2/4/6 and interact with BMPR-I and BMPR-II. This process activates the SMAD pathway, which involves the phosphorylation of SMAD1/5/8. The phosphorylated SMAD1/5/8 complex subsequently binds to SMAD4 and translocates to the nucleus, where it regulates HAMP transcription. SMAD 6/7 inhibits SMAD 1/5/8 phosphorylation. HFE interacts with TfR2 to form an HFE/TfR2 complex. The HFE/TfR2 complex activates hepcidin transcription via the MAPK signaling pathway. Neogenin subsequently activates TMPRSS6. This binding activates the proteolytic cleavage of mHJV located on the cell surface. sHJV inhibits BMP-induced hepcidin expression
